Data on one enzyme class from the literature (BRENDA) (part 2 of 6)
Reaction: geranyl diphosphate + isopentenyl diphosphate = diphosphate + (2E,6E)-farnesyl diphosphate
Function in Homo sapiens: physiological function (shRNA-mediated knock-down of expression results in conversion of hematopoietic and nonhematopoietic tumor cell lines into Vgamma9Vdelta2 T-cell activators. Knock-down cells activate Vgamma9Vdelta2 cells. Vgamma9Vdelta2 cells act as sensors of a dysregulated isoprenoid metabolism, therapeutic down-modulation of FPPS expression may be used as a tool to target tumor cells to Vgamma9Vdelta2 T-cell mediated immunosurveillance) [Li 2009]; drug target (the enzyme plays a significant role in the disease-related cell signaling pathway, and the inhibition of the enzyme is a potential approach for treating FPPS-regulated diseases) [Liu 2020]; drug target (due to its crucial role in isoprenoid biosynthesis, the enzyme is a molecular target for the treatment of different bone disorders and to control parasitic diseases, particularly, those produced by trypanosomatids and Apicomplexan parasites. Notwithstanding their lack of drug-like character, bisphosphonates are the most advantageous class of inhibitors of the enzymatic activity of farnesyl pyrophosphate synthase. The poor drug-like character is largely compensated by the high affinity of the bisphosphonate moiety by bone mineral hydroxyapatite in humans. Several bisphosphonates are currently in use for the treatment of a variety of bone disorders. Currently, the great prospects that bisphosphonates behave as antiparasitic agents is due to their accumulation in acidocalcisomes, organelles with equivalent composition to bone mineral, hence facilitating their antiparasitic action) [Rodriguez 2016]; malfunction (the blockade of farnesyl pyrophosphate synthase prevents the synthesis of farnesyl diphosphate and the downstream essential products) [Rodriguez 2016]; metabolism (the enzyme is present in all organisms and constitutes a key enzyme within the mevalonate pathway and the isoprenoid synthesis. It catalyzes the condensation of isopentenyl diphosphate with dimethylallyl diphosphate to give rise to one molecule of geranyl diphosphate, which on a further reaction with another molecule of isopentenyl diphosphate forms the 15-carbon isoprenoid farnesyl diphosphate. This molecule is the obliged precursor for the biosynthesis of sterols, ubiquinones, dolichols, heme A, and prenylated proteins) [Rodriguez 2016]; drug target (the enzyme is a target for treating bone resorption diseases and some cancers) [Han 2019]; metabolism (the enzyme is a key regulator of the mevalonate pathway) [Park 2017b]
Localisation in Homo sapiens: mitochondrion [Das 2014]; peroxisome [Das 2014]
Source tissue in Homo sapiens: HeLa cell [Das 2014]; pancreatic cancer cell line [Han 2019]
Subunits in Homo sapiens: x * 39000, SDS-PAGE [Das 2014]
Molecular weight in Homo sapiens: 74000 Da (gel filtration) [Barnard 1985]; 39000 Da (x * 39000, SDS-PAGE) [Das 2014]
pH optimum in Homo sapiens: 7.3-8.8 [Barnard 1985]; 7.5 (assay at) [Han 2019]
Temperature optimum in Homo sapiens: 37 °C (assay at) [Barnard 1985]; 23 °C (assay at) [Han 2019]
Stability in Homo sapiens: thiol reducing agents are detrimental for stability [Barnard 1985]
Storage in Homo sapiens: 4°C, precipitate in neutral (NH4)2SO4 solution at 60% saturation, 1 year, 50-70% loss of activity [Barnard 1985]
Crystal structure in Homo sapiens: crystallization of human enzyme from a solution of racemic [6,7-dihydro-5H-cyclopenta[c]pyridin-7-yl(hydroxy)methylene]bis(phosphonic acid) results in a complex containing the R enantiomer in the enzyme active site. Contrary to known complexes of enzyme with risedronate, zoledronate, and minodronate, the complex with [6,7-dihydro-5H-cyclopenta[c]pyridin-7-yl(hydroxy)methylene]bis(phosphonic acid) displays only one Mg2+ ion [Deprele 2008]; in complex with chiral risedronate analog, [6,7-dihydro-5H-cyclopenta[c]pyridin-7-yl(hydroxy)methylene]bis(phosphonic acid), i.e. NE-10501. The complex contains the R enantiomer in the enzymic active site, which is confirmed by docking studies. Presence of one Mg2+ [Deprele 2008]; hanging drop vapor diffusion method, using 1.2 M phosphate buffer (pH 5.0), 25% (v/v) glycerol [Liu 2014]; vapour diffusion in a sitting drop at 22°C. Crystalized in the presence of farnesyl diphosphate, and its X-ray structure is determined at 1.9 A resolution [Park 2017a]; vapor diffusion in sitting drops. In order to examine the actual binding interactions between the new PNP-BPs and hFPPS, co-crystal structures with the key inhibitors YS05035, JDS05119, and JDS05120 are determined [Park 2017b]
Cloning in Homo sapiens: expressed in Escherichia coli [De Schutter 2010]; the enzyme with an N-terminal His6 tag is transformed into Escherichia coli BL21 (DE3) cells [Park 2017a]
Purification in Homo sapiens: partial purification [De Schutter 2010]
Application in Homo sapiens: medicine (shRNA-mediated knock-down of expression results in conversion of hematopoietic and nonhematopoietic tumor cell lines into Vgamma9Vdelta2 T-cell activators. Knock-down cells activate Vgamma9Vdelta2 cells. Vgamma9Vdelta2 cells act as sensors of a dysregulated isoprenoid metabolism, therapeutic down-modulation of FPPS expression may be used as a tool to target tumor cells to Vgamma9Vdelta2 T-cell mediated immunosurveillance) [Li 2009]
Substrates and products in Trypanosoma cruzi: geranyl diphosphate + isopentenyl diphosphate -> diphosphate + (2E,6E)-farnesyl diphosphate [Rosso 2011, Demoro 2012, Aripirala 2012]
Metals and ions in Trypanosoma cruzi: Mg2+ (required) [Aripirala 2012]
Inhibitors (-) in Trypanosoma cruzi: 1-[(n-hept-1-ylamino)ethyl] 1,1-bisphosphonic acid [Szajnman 2008]; 1-[(n-hex-1-ylamino)ethyl] 1,1-bisphosphonic acid [Szajnman 2008]; 1-[(n-oct-1-ylamino)ethyl] 1,1-bisphosphonic acid [Szajnman 2008]; 1-[(prop-1-ylamino)ethyl] 1,1-bisphosphonic acid [Szajnman 2008]; 1-[(prop-2-ylamino)ethyl] 1,1-bisphosphonic acid [Szajnman 2008]; 1-[(benzylamino)ethyl] 1,1-bisphosphonic acid [Rosso 2011]; 1-[(n-dec-1-ylamino)ethyl] 1,1-bisphosphonic acid [Rosso 2011]; 1-[(n-dodec-1-ylamino)ethyl] 1,1-bisphosphonic acid [Rosso 2011]; 1-[(n-non-1-ylamino)ethyl] 1,1-bisphosphonic acid [Rosso 2011]; 1-[(n-tetradec-1-ylamino)ethyl] 1,1-bisphosphonic acid [Rosso 2011]; 1-[(n-undec-1-ylamino)ethyl] 1,1-bisphosphonic acid [Rosso 2011]; alendronate [Rosso 2011, Aripirala 2012]; ibandronate [Rosso 2011, Aripirala 2012]; pamidronate [Rosso 2011, Aripirala 2012]; risedronate [Rosso 2011, Aripirala 2012]; [2-(heptylamino)ethane-1,1-diyl]bis(phosphonic acid) [Rosso 2011]; [2-(hexylamino)ethane-1,1-diyl]bis(phosphonic acid) (competitive inhibitor) [Rosso 2011]; ([Cu(II)(pamidronate)]H2O)n [Demoro 2012]; alendronate (i.e. 4-amino-1-hydroxybutane-1,1-diylphosphonic acid) [Demoro 2012]; pamidronate (i.e. 3-amino-1-hydroxypropane-1,1-diylphosphonic acid) [Demoro 2012]; risedronate (i.e. 1-hydroxy-2-(pyridin-3-yl)ethane-1,1-diylphosphonic acid) [Demoro 2012]; [Co(II)(pamidronate)2(H2O)2] [Demoro 2012]; [Co(II)(risedronate)2] [Demoro 2012]; [Co(II)2(alendronate)4(H2O)2] [Demoro 2012]; [Cu(II)(risedronate)2] [Demoro 2012]; [Cu(II)2(alendronate)4(H2O)2] [Demoro 2012]; [Mn(II)(pamidronate)2(H2O)2] [Demoro 2012]; [Mn(II)(risedronate)2] [Demoro 2012]; [Mn(II)2(alendronate)4(H2O)2] [Demoro 2012]; [Ni(II)(pamidronate)2(H2O)2] [Demoro 2012]; [Ni(II)(risedronate)2] [Demoro 2012]; [Ni(II)2(alendronate)4(H2O)2] [Demoro 2012]; (2-[[(2E)-2,6-dimethylhepta-2,5-dien-1-yl]amino]ethane-1,1-diyl)bis(phosphonic acid) [Aripirala 2012]; [2-(cyclohexylamino)ethane-1,1-diyl]bisphosphonic acid [Aripirala 2012]; [2-(n-heptylamino)ethane-1,1-diyl]bisphosphonic acid [Aripirala 2012]; [2-(n-hexylamino)ethane-1,1-diyl]bisphosphonic acid [Aripirala 2012]; [2-(n-pentylamino)ethane-1,1-diyl]bisphosphonic acid [Aripirala 2012]; [2-(npropylamino)ethane-1,1-diyl]bisphosphonic acid [Aripirala 2012]; [2-[(2-methylprop-2-en-1-yl)amino]ethane-1,1-diyl]bis(phosphonic acid) [Aripirala 2012]
IC50 in Trypanosoma cruzi: 0.000013 mM for 1-[(prop-2-ylamino)ethyl] 1,1-bisphosphonic acid (pH 7.4, 37°C) [Szajnman 2008]; 0.000038 mM for 1-[(prop-1-ylamino)ethyl] 1,1-bisphosphonic acid (pH 7.4, 37°C) [Szajnman 2008]; 0.000058 mM for 1-[(n-hept-1-ylamino)ethyl] 1,1-bisphosphonic acid (pH 7.4, 37°C) [Szajnman 2008]; 0.00049 mM for 1-[(n-hex-1-ylamino)ethyl] 1,1-bisphosphonic acid (pH 7.4, 37°C) [Szajnman 2008]; 0.00101 mM for 1-[(n-oct-1-ylamino)ethyl] 1,1-bisphosphonic acid (pH 7.4, 37°C) [Szajnman 2008]; 0.000027 mM for risedronate (in 10 mM HEPES, pH 7.4, 5 mM MgCl2, 2 mM dithiothreitol, at 37°C) [Rosso 2011, Demoro 2012]; 0.000058 mM for [2-(heptylamino)ethane-1,1-diyl]bis(phosphonic acid) (pH and temperature not specified in the publication) [Rosso 2011]; 0.00043 mM for 1-[(n-non-1-ylamino)ethyl] 1,1-bisphosphonic acid (in 10 mM HEPES, pH 7.4, 5 mM MgCl2, 2 mM dithiothreitol, at 37°C) [Rosso 2011]; 0.000811 mM for 1-[(n-dodec-1-ylamino)ethyl] 1,1-bisphosphonic acid (in 10 mM HEPES, pH 7.4, 5 mM MgCl2, 2 mM dithiothreitol, at 37°C) [Rosso 2011]; 0.000856 mM for 1-[(n-undec-1-ylamino)ethyl] 1,1-bisphosphonic acid (in 10 mM HEPES, pH 7.4, 5 mM MgCl2, 2 mM dithiothreitol, at 37°C) [Rosso 2011]; 0.001 mM for 1-[(n-dec-1-ylamino)ethyl] 1,1-bisphosphonic acid (IC50 above 0.001 mM, in 10 mM HEPES, pH 7.4, 5 mM MgCl2, 2 mM dithiothreitol, at 37°C) [Rosso 2011]; 0.001 mM for 1-[(n-tetradec-1-ylamino)ethyl] 1,1-bisphosphonic acid (IC50 above 0.001 mM, in 10 mM HEPES, pH 7.4, 5 mM MgCl2, 2 mM dithiothreitol, at 37°C) [Rosso 2011]; 0.001 mM for 1-[(benzylamino)ethyl] 1,1-bisphosphonic acid (IC50 above 0.001 mM, in 10 mM HEPES, pH 7.4, 5 mM MgCl2, 2 mM dithiothreitol, at 37°C) [Rosso 2011]; 0.00135 mM for [2-(hexylamino)ethane-1,1-diyl]bis(phosphonic acid) (pH and temperature not specified in the publication) [Rosso 2011]; 0.0000027 mM for [Mn(II)(risedronate)2] (in 10 mM HEPES, pH 7.4, 5 mM MgCl2, 2 mM dithiothreitol, at 37°C) [Demoro 2012]; 0.0000029 mM for [Ni(II)(risedronate)2] (in 10 mM HEPES, pH 7.4, 5 mM MgCl2, 2 mM dithiothreitol, at 37°C) [Demoro 2012]; 0.000026 mM for [Cu(II)(risedronate)2] (in 10 mM HEPES, pH 7.4, 5 mM MgCl2, 2 mM dithiothreitol, at 37°C) [Demoro 2012]; 0.000095 mM for ([Cu(II)(pamidronate)]H2O)n (in 10 mM HEPES, pH 7.4, 5 mM MgCl2, 2 mM dithiothreitol, at 37°C) [Demoro 2012]; 0.0001 mM for [Co(II)(risedronate)2] (IC50 above 0.0001 mM, in 10 mM HEPES, pH 7.4, 5 mM MgCl2, 2 mM dithiothreitol, at 37°C) [Demoro 2012]; 0.000128 mM for [Mn(II)2(alendronate)4(H2O)2] (in 10 mM HEPES, pH 7.4, 5 mM MgCl2, 2 mM dithiothreitol, at 37°C) [Demoro 2012]
IC50 in Trypanosoma cruzi: 0.000161 mM for [Mn(II)(pamidronate)2(H2O)2] (in 10 mM HEPES, pH 7.4, 5 mM MgCl2, 2 mM dithiothreitol, at 37°C) [Demoro 2012]; 0.000167 mM for [Ni(II)2(alendronate)4(H2O)2] (in 10 mM HEPES, pH 7.4, 5 mM MgCl2, 2 mM dithiothreitol, at 37°C) [Demoro 2012]; 0.000215 mM for [Co(II)(pamidronate)2(H2O)2] (in 10 mM HEPES, pH 7.4, 5 mM MgCl2, 2 mM dithiothreitol, at 37°C) [Demoro 2012]; 0.000328 mM for [Ni(II)(pamidronate)2(H2O)2] (in 10 mM HEPES, pH 7.4, 5 mM MgCl2, 2 mM dithiothreitol, at 37°C) [Demoro 2012]; 0.000717 mM for [Cu(II)2(alendronate)4(H2O)2] (in 10 mM HEPES, pH 7.4, 5 mM MgCl2, 2 mM dithiothreitol, at 37°C) [Demoro 2012]; 0.00134 mM for pamidronate (in 10 mM HEPES, pH 7.4, 5 mM MgCl2, 2 mM dithiothreitol, at 37°C) [Demoro 2012]; 0.0044 mM for alendronate (in 10 mM HEPES, pH 7.4, 5 mM MgCl2, 2 mM dithiothreitol, at 37°C) [Demoro 2012]; 0.05 mM for [Co(II)2(alendronate)4(H2O)2] (IC50 above 0.05 mM, in 10 mM HEPES, pH 7.4, 5 mM MgCl2, 2 mM dithiothreitol, at 37°C) [Demoro 2012]; 0.000038 mM for [2-(npropylamino)ethane-1,1-diyl]bisphosphonic acid (pH and temperature not specified in the publication) [Aripirala 2012]; 0.000058 mM for [2-(n-heptylamino)ethane-1,1-diyl]bisphosphonic acid (pH and temperature not specified in the publication) [Aripirala 2012]; 0.00049 mM for [2-(n-hexylamino)ethane-1,1-diyl]bisphosphonic acid (pH and temperature not specified in the publication) [Aripirala 2012]; 0.00184 mM for [2-(n-pentylamino)ethane-1,1-diyl]bisphosphonic acid (pH and temperature not specified in the publication) [Aripirala 2012]
Source tissue in Trypanosoma cruzi: amastigote [Rosso 2011, Demoro 2012]
Subunits in Trypanosoma cruzi: dimer (crystallization data) [Huang 2010]
Crystal structure in Trypanosoma cruzi: in complex with substrate isopentenyl diphosphate and five nitrogen-containing bisphosphonate inhibitors. The C1-hydroxyl and the nitrogen-containing groups of the inhibitors alter the binding of isopentenyl diphosphate and the conformation of residues Y94 and Q167. binding of the inhibitors changes the binding properties of the second site of the dimer [Huang 2010]; in complex with Mg2+ and inhibitors, vapor diffusion method, using 100 mM sodium acetate, pH 4.6-5.2, 200 mM ammonium sulfate, and 2-10% (w/v) PEG 4K [Aripirala 2012]
Cloning in Trypanosoma cruzi: expressed in Escherichia coli BL21(DE3) cells [Aripirala 2012]
Purification in Trypanosoma cruzi: HisTrap Ni2+ chelate affinity chromatography [Aripirala 2012]
Application in Trypanosoma cruzi: medicine (the enzyme is a target for Chagas disease chemotherapy) [Rosso 2011]; molecular biology (farnesyl pyrophosphate synthase as a target for fragment-based lead discovery has revealed that it can be used for fragment library screening and hit validation using an unconventional referencing, suitable when reference compounds are not available) [Opassi 2020]
Natural substrates and products in Geobacillus stearothermophilus: dimethylallyl diphosphate + isopentenyl diphosphate -> diphosphate + geranyl diphosphate (key enzyme in isoprenoid biosynthesis) [Szkopinska 2005]; geranyl diphosphate + isopentenyl diphosphate -> diphosphate + trans,trans-farnesyl diphosphate (key enzyme in isoprenoid biosynthesis) [Szkopinska 2005]; geranyl diphosphate + isopentenyl diphosphate -> diphosphate + (2E,6E)-farnesyl diphosphate [Samori 2017]
Substrates and products in Geobacillus stearothermophilus: dimethylallyl diphosphate + 2 isopentenyl diphosphate -> (E,E)-farnesyl diphosphate + 2 diphosphate [Koyama 1994]; geranyl diphosphate + isopentenyl diphosphate -> diphosphate + farnesyl diphosphate [Koyama 1994]; dimethylallyl diphosphate + 2 isopentenyl diphosphate -> (E,E)-farnesyl diphosphate + 2 diphosphate (no activity with farnesyl diphosphate) [Narita 1999]; dimethylallyl diphosphate + isopentenyl diphosphate -> diphosphate + geranyl diphosphate (the synthase amino-acid residues at the 4th and 5th position before the first aspartate rich motif mainly determine product specificity) [Szkopinska 2005]; geranyl diphosphate + isopentenyl diphosphate -> diphosphate + trans,trans-farnesyl diphosphate (the synthase amino-acid residues at the 4th and 5th position before the first aspartate rich motif mainly determine product specificity) [Szkopinska 2005]; 8-hydroxygeranyl diphosphate + isopentenyl diphosphate -> hydroxyfarnesyl diphosphate + diphosphate (product: mutants Y81S and Y81D, produce additionally hydroxygeranylgeranyl diphosphate plus a small amount of hydroxygeranylfarnesyl diphosphate) [Nagaki 2007]; 8-methoxygeranyl diphosphate + isopentenyl diphosphate -> methoxyfarnesyl diphosphate + diphosphate (product: mutants Y81S and Y81D, produce methoxygeranylgeranyl diphosphate as main product plus some methoxyfarnesyl diphosphate) [Nagaki 2007]; (E)-ethynyldimethylallyl diphosphate + isopentenyl diphosphate -> (E)-ethynylfarnesyl diphosphate + diphosphate (product: double condensation product. Yield is 0.8% E-ethynylfarnesyl diphosphate, compared with 100% for the reaction of dimethylallyl diphosphate with isopentenyl diphosphate) [Nagaki 2009a]; (Z)-ethynyldimethylallyl diphosphate + isopentenyl diphosphate -> (Z)-ethynylfarnesyl diphosphate + diphosphate (product: sole product with wild-type, yield is 88.8% Z-ethynylfarnesyl diphosphate, compared with 100% for the reaction of dimethylallyl diphosphate with isopentenyl diphosphate. Mutant Y81D yields products ethynylgeranyl, ethynylfarnesyl, and ethynylgeranylgeranyl diphosphates) [Nagaki 2009a]; vinyldimethylallyl diphosphate + isopentenyl diphosphate -> vinylfarnesyl diphosphate + diphosphate (product: sole product, yield is 29.9% vinylfarnesyl diphosphate, compared with 100% for the reaction of dimethylallyl diphosphate with isopentenyl diphosphate) [Nagaki 2009a]; methoxymethoxydimethylallyl diphosphate + isopentenyl diphosphate -> methoxymethoxygeranyl diphosphate + diphosphate (product: yield is 5% methoxymethoxygeranyl diphosphate, compared with 100% for the reaction of dimethylallyl diphosphate with isopentenyl diphosphate. Mutant Y81D yields methoxymethoxyfarnesyl diphosphate with high efficiency) [Nagaki 2009b]
Substrates and products in Geobacillus stearothermophilus: propoxygeranyl diphosphate + isopentenyl diphosphate -> propoxyfarnesyl diphosphate + diphosphate (product: yield is 3% methoxymethoxygeranyl diphosphate, compared with 100% for the reaction of dimethylallyl diphosphate with isopentenyl diphosphate, and 63% yield for mutant Y81D, plus 6% of propoxygeranylgeranyl diphosphate) [Nagaki 2009b]; cyclohexylideneethyl diphosphate + 2-cyclohexenylethyl diphosphate -> (cyclohexylideneethyl)-cyclohexylideneethyl diphosphate (product: relative yield 0.8%) [Nagaki 2009c]; cyclohexylideneethyl diphosphate + isopentenyl diphosphate -> 10-cyclohexyliden-3,7-dimethyldeca-2,6-dien-1-ol + ? (product: double condensation product, relative yield 23.1%) [Nagaki 2009c]; dimethylallyl diphosphate + isopentenyl diphosphate -> diphosphate + geranyl diphosphate (product: relative yield 100%) [Nagaki 2009c]; geranyl diphosphate + 2-cyclohexenylethyl diphosphate -> (S)-geranylcyclohexylideneethyl diphosphate + diphosphate (product: relative yield 13.6%) [Nagaki 2009c]; 8-acetoxygeranyl diphosphate + isopentenyl diphosphate -> diphosphate + 12-acetoxyfarnesyl diphosphate (product: 21.8% yield) [Nagaki 2012]; geranyl diphosphate + isopentenyl diphosphate -> diphosphate + (2E,6E)-farnesyl diphosphate [Nagaki 2012]
Inhibitors (-) in Geobacillus stearothermophilus: p-chloromercuribenzoic acid (0.15 mM, 882% inhibition of wild-type farnesyl diphosphate synthase, 11% inhibition of C73S/C289S mutant enzyme) [Koyama 1994]
KM in Geobacillus stearothermophilus: 4.7 mM for isopentenyl diphosphate (wild-type enzyme at 45°C) [Koyama 1994]; 4.8 mM for isopentenyl diphosphate (C73F mutant enzyme at 45°C) [Koyama 1994]; 4.9 mM for geranyl diphosphate (C73F mutant enzyme at 45°C) [Koyama 1994]; 5.6 mM for geranyl diphosphate (C73S/C289S mutant enzyme at 55°C) [Koyama 1994]; 5.8 mM for geranyl diphosphate (wild-type enzyme at 45°C) [Koyama 1994]; 6.4 mM for geranyl diphosphate (C289S mutant enzyme at 55°C) [Koyama 1994]; 7.3 mM for geranyl diphosphate (C73F mutant enzyme at 55°C) [Koyama 1994]; 7.5 mM for geranyl diphosphate (C289F mutant enzyme at 55°C) [Koyama 1994]; 8.4 mM for geranyl diphosphate (wild-type enzyme at 55°C) [Koyama 1994]; 11.6 mM for isopentenyl diphosphate (C73F mutant enzyme at 55°C) [Koyama 1994]; 13 mM for isopentenyl diphosphate (wild-type enzyme at 55°C) [Koyama 1994]; 13.3 mM for isopentenyl diphosphate (C73S/C289S mutant enzyme at 55°C) [Koyama 1994]; 14.3 mM for isopentenyl diphosphate (C289S mutant enzyme at 55°C) [Koyama 1994]; 130 mM for isopentenyl diphosphate (C289F mutant enzyme at 55°C) [Koyama 1994]
Specific activity in Geobacillus stearothermophilus: 0.35 µmol/min/mg (C289F mutant enzyme at 55°C) [Koyama 1994]; 1.3 µmol/min/mg (C73F mutant enzyme at 45°C) [Koyama 1994]; 2.61 µmol/min/mg (wild-type enzyme at 45°C) [Koyama 1994]; 3.94 µmol/min/mg (C289S mutant enzyme at 55°C) [Koyama 1994]; 3.97 µmol/min/mg (C73S/C289S mutant enzyme at 55°C) [Koyama 1994]; 4.3 µmol/min/mg (C73F mutant enzyme at 55°C) [Koyama 1994]; 4.69 µmol/min/mg (wild-type enzyme at 55°C) [Koyama 1994]
Variants in Geobacillus stearothermophilus: C289F (approx. 1/13 of wild-type activity at 55°C) [Koyama 1994]; C289S (similar activity like wild-type) [Koyama 1994]; C73F (heat sensitive mutant) [Koyama 1994]; C73S (similar activity like wild-type) [Koyama 1994]; C73S/C289S (similar activity like wild-type) [Koyama 1994]; I84F (7.2% of wild-type activity with dimethylallyl diphosphate) [Narita 1999]; I84Y (similiar activity as wild-type) [Narita 1999]; L83F (similiar activity as wild-type) [Narita 1999]; L83Y (similiar activity as wild-type) [Narita 1999]; S82F (produces exclusively geranyl diphosphate, i.e. the mutant enzyme has changed from a farnesyl diphosphate synthase to a geranyl diphosphate synthase) [Narita 1999]; S82W (no prenyl transferase activity) [Narita 1999]; S82Y (similiar activity as wild-type) [Narita 1999]; F220A (100000fold decrease in catalytic activity) [Szkopinska 2005]; Q221E (1000fold decrease in catalytic activity) [Szkopinska 2005]; R295V (no marked change in catalytic activity) [Szkopinska 2005]; Y81D (contrary to wild-type, reaction of (Z)-ethynyldimethylallyl diphosphate plus isopentenyl diphosphate yields a mixture of products ethynylgeranyl, ethynylfarnesyl, and ethynylgeranylgeranyl diphosphates) [Nagaki 2009a]; Y81D (mutant yields higher condensation products than wild-type) [Nagaki 2009b]; Y81S (the mutant catalyzes the reaction between 8-tetrahydropyran-2-yloxygeranyl diphosphate and isopentenyl diphosphate, producing 12-tetrahydropyran-2-yloxyfarnesyl diphosphate with a yield of 12.3%. The mutant catalyzes the reaction between 8-acetoxygeranyl diphosphate with isopentenyl diphosphate, producing 12-acetoxyfarnesyl diphosphate and 16-acetoxygeranylgeranyl diphosphate with respective yields of 55.3% and 1.7%) [Nagaki 2012]; C73F (thermostability of the mutant enzyme C73F is lower than that of the wild-type enzyme, but higher when compared with human enzyme) [Samori 2017]
Thermal stability in Geobacillus stearothermophilus: 55 °C (wild-type: stable for 30 min, C73F mutant: complete loss of activity after 20 min) [Koyama 1994]
Oxidation stability in Geobacillus stearothermophilus: enzyme seems to be susceptible to oxidation when treated with Cu2+, forming an intrasubunit disulfide bond rather than intersubunit bonds [Koyama 1994]
Crystal structure in Geobacillus stearothermophilus: sitting-drop vapor diffusion method, crystal structure of FPPase from Geobacillus stearothermophilus is determined at 2.31 A resolution [Samori 2017]
Cloning in Geobacillus stearothermophilus: overexpression of C73F, C289F, C73S, C289S and C73/C289S mutant enzyme in Escherichia coli [Koyama 1994]; expression of wild-type, S82F, S82Y, S82W, L83F, L83Y, I84F and I84Y mutant enzymes in Escherichia coli [Narita 1999]; expressed in Escherichia coli DH5alpha cells [Nagaki 2012]

Enzyme: EC 2.5.1.10: (2E,6E)-farnesyl diphosphate synthase.
Names used in Homo sapiens: farnesyl pyrophosphate synthase [De Schutter 2010, Das 2014, Gritzalis 2015, Leung 2013, Marzinzik 2015, Liu 2014, Kumar 2019, Liu 2020, Fernandez 2017, Han 2019, Feng 2019, Park 2017b]; FPPS [De Schutter 2010, Das 2014, Gritzalis 2015, Leung 2013, Marzinzik 2015, Liu 2014, Liu 2020, Han 2019, Park 2017a]; hFPPS [Fernandez 2017, Feng 2019]
Protein in Trypanosoma cruzi: studied in [Szajnman 2008, Rosso 2011, Demoro 2012, Aripirala 2012]; Q8WS25 [Huang 2010, Opassi 2020]
Names used in Trypanosoma cruzi: farnesyl diphosphate synthase [Rosso 2011, Demoro 2012, Aripirala 2012]; FPPS [Rosso 2011, Demoro 2012, Aripirala 2012, Opassi 2020]; farnesyl pyrophosphate synthase [Opassi 2020]
Protein in Geobacillus stearothermophilus: studied in [Koyama 1994, Narita 1999, Szkopinska 2005, Nagaki 2007, Nagaki 2009a]; bifunctional geranyl diphosphate synthase EC 2.5.1.1 and farnesyl diphosphate synthase EC 2.5.1.10 [Nagaki 2009b, Nagaki 2009c]; Q08291 [Nagaki 2012, Samori 2017]
Names used in Geobacillus stearothermophilus: farnesyl diphosphate synthase [Szkopinska 2005]; FPPS [Szkopinska 2005]; E-farnesyl diphosphate synthase [Nagaki 2012]; E-FPP synthase [Nagaki 2012]; FPPase [Samori 2017]

References:
[Barnard 1985] Barnard, G.F. Prenyltransferase from human liver (1985), Methods Enzymol., 110, 155-171.
[Koyama 1994] Koyama, T.; Obata, S.; Saito, K.; Takeshita-Koike, A.; Ogura, K. Structural and functional roles of the cysteine residues of Bacillus stearothermophilus farnesyl diphosphate synthase (1994), Biochemistry, 33, 12644-12648.
[Narita 1999] Narita, K.; Ohnuma, S.I.; Nishino, T. Protein design of geranyl diphosphate synthase. Structural features that define the product specificities of prenyltransferases (1999), J. Biochem., 126, 566-571.
[Szkopinska 2005] Szkopinska, A.; Plochocka, D. Farnesyl diphosphate synthase; regulation of product specificity (2005), Acta Biochim. Pol., 52, 45-55.
[Deprele 2008] Deprele, S.; Kashemirov, B.A.; Hogan,J.M.; Ebetino, F.H.; Barnett, B.L.; Evdokimov, A.; McKenna, C.E. Farnesyl pyrophosphate synthase enantiospecificity with a chiral risedronate analog, [6,7-dihydro-5H-cyclopenta[c]pyridin-7-yl(hydroxy)methylene]bis(phosphonic acid) (NE-10501): Synthetic, structural, and modeling studies (2008), Bioorg. Med. Chem. Lett., 18, 2878-2882.
[Nagaki 2007] Nagaki, M.; Nakada, M.; Musashi, T.; Kawakami, J.; Ohya, N.; Kurihara, M.; Maki, Y.; Nishino, T.; Koyama, T. Substrate specificities of wild and mutated farnesyl diphosphate synthases from Bacillus stearothermophilus with artificial substrates (2007), Biosci. Biotechnol. Biochem., 71, 1657-1662.
[Szajnman 2008] Szajnman, S.H.; Garcia Linares, G.E.; Li, Z.H.; Jiang, C.; Galizzi, M.; Bontempi, E.J.; Ferella, M.; Moreno, S.N.; Docampo, R.; Rodriguez, J.B. Synthesis and biological evaluation of 2-alkylaminoethyl-1,1-bisphosphonic acids against Trypanosoma cruzi and Toxoplasma gondii targeting farnesyl diphosphate synthase (2008), Bioorg. Med. Chem., 16, 3283-3290.
[Li 2009] Li, J.; Herold, M.J.; Kimmel, B.; Mueller, I.; Rincon-Orozco, B.; Kunzmann, V.; Herrmann, T. Reduced expression of the mevalonate pathway enzyme farnesyl pyrophosphate synthase unveils recognition of tumor cells by Vgamma9Vdelta2 T cells (2009), J. Immunol., 182, 8118-8124.
[Nagaki 2009a] Nagaki, M.; Musashi, T.; Hirano, Y.; Tanaka, H.; Ichita, J.; Maki, Y.; Koyama, T. Substrate specificities of farnesyl diphosphate synthases of Bacillus stearothermophilus and porcine liver with allylic substrate homologs having vinyl or ethynyl group (2009), J. Mol. Catal. B, 59, 163-167.
[Nagaki 2009b] Nagaki, M.; Nakada, M.; Musashi, T.; Kawakami, J.; Endo, T.; Maki, Y.; Koyama, T. Substrate specificities of wild and mutated farnesyl diphosphate synthases: Reactivity of allylic substrate homologs having hydrophilic groups at omega-position (2009), J. Mol. Catal. B, 59, 225-230.
[Nagaki 2009c] Nagaki, M.; Kanno, H.; Musashi, T.; Shimizu, R.; Maki, Y.; Sagami, H.; Koyama, T. Substrate specificities of farnesyl diphosphate synthases from Bacillus stearothermophilus and porcine liver with cyclic substrate homologs (2009), J. Mol. Catal. B, 60, 186-190.
[Huang 2010] Huang, C.H.; Gabelli, S.B.; Oldfield, E.; Amzel, L.M. Binding of nitrogen-containing bisphosphonates (N-BPs) to the Trypanosoma cruzi farnesyl diphosphate synthase homodimer (2010), Proteins, 78, 888-899.
[De Schutter 2010] De Schutter, J.; Zaretsky, S.; Welbourn, S.; Pause, A.; Tsantrizos, Y. Novel bisphosphonate inhibitors of the human farnesyl pyrophosphate synthase (2010), Bioorg. Med. Chem. Lett., 20, 5781-5786.
[Rosso 2011] Rosso, V.S.; Szajnman, S.H.; Malayil, L.; Galizzi, M.; Moreno, S.N.; Docampo, R.; Rodriguez, J.B. Synthesis and biological evaluation of new 2-alkylaminoethyl-1,1-bisphosphonic acids against Trypanosoma cruzi and Toxoplasma gondii targeting farnesyl diphosphate synthase (2011), Bioorg. Med. Chem., 19, 2211-2217.
[Demoro 2012] Demoro, B.; Caruso, F.; Rossi, M.; Benitez, D.; Gonzalez, M.; Cerecetto, H.; Galizzi, M.; Malayil, L.; Docampo, R.; Faccio, R.; Mombru, A.W.; Gambino, D.; Otero, L. Bisphosphonate metal complexes as selective inhibitors of Trypanosoma cruzi farnesyl diphosphate synthase (2012), Dalton Trans., 41, 6468-6476.
[Aripirala 2012] Aripirala, S.; Szajnman, S.H.; Jakoncic, J.; Rodriguez, J.B.; Docampo, R.; Gabelli, S.B.; Amzel, L.M. Design, synthesis, calorimetry, and crystallographic analysis of 2-alkylaminoethyl-1,1-bisphosphonates as inhibitors of Trypanosoma cruzi farnesyl diphosphate synthase (2012), J. Med. Chem., 55, 6445-6454.
[Nagaki 2012] Nagaki, M.; Ichijo, T.; Kobashi, R.; Yagihashi, Y.; Musashi, T.; Kawakami, J.; Ohya, N.; Gotoh, T.; Sagami, H. Substrate specificities of E- and Z-farnesyl diphosphate synthases with substrate analogs (2012), J. Mol. Catal. B, 80, 1-6.
[Das 2014] Das, S.; Edwards, P.A.; Crockett, J.C.; Rogers, M.J. Upregulation of endogenous farnesyl diphosphate synthase overcomes the inhibitory effect of bisphosphonate on protein prenylation in Hela cells (2014), Biochim. Biophys. Acta, 1841, 569-573.
[Gritzalis 2015] Gritzalis, D.; Park, J.; Chiu, W.; Cho, H.; Lin, Y.S.; De Schutter, J.W.; Lacbay, C.M.; Zielinski, M.; Berghuis, A.M.; Tsantrizos, Y.S. Probing the molecular and structural elements of ligands binding to the active site versus an allosteric pocket of the human farnesyl pyrophosphate synthase (2015), Bioorg. Med. Chem. Lett., 25, 1117-1123.
[Leung 2013] Leung, C.Y.; Langille, A.M.; Mancuso, J.; Tsantrizos, Y.S. Discovery of thienopyrimidine-based inhibitors of the human farnesyl pyrophosphate synthase - parallel synthesis of analogs via a trimethylsilyl ylidene intermediate (2013), Bioorg. Med. Chem., 21, 2229-2240.
[Marzinzik 2015] Marzinzik, A.L.; Amstutz, R.; Bold, G.; Bourgier, E.; Cotesta, S.; Glickman, J.F.; Goette, M.; Henry, C.; Lehmann, S.; Hartwieg, J.C.; Ofner, S.; Pelle, X.; Roddy, T.P.; Rondeau, J.M.; Stauffer, F.; Stout, S.J.; Widmer, A.; Zimmermann, J.; Zoller, T.; Jahnke, W. Discovery of novel allosteric non-bisphosphonate inhibitors of farnesyl pyrophosphate synthase by integrated lead finding (2015), ChemMedChem, 10, 1884-1891.
[Liu 2014] Liu, Y.L.; Lindert, S.; Zhu, W.; Wang, K.; McCammon, J.A.; Oldfield, E. Taxodione and arenarone inhibit farnesyl diphosphate synthase by binding to the isopentenyl diphosphate site (2014), Proc. Natl. Acad. Sci. USA, 111, E2530-E2539.
[Samori 2017] Samori, P.Y.; Makabe, K.; Ohya, N.; Hatano, B.; Murakami, S.; Kijima, T. Role of Cys73 in the thermostability of farnesyl diphosphate synthase from Geobacillus stearothermophilus (2017), 3 Biotech, 7, 236 .
[Kumar 2019] Kumar, P.; Kumar, A.; Sindhu, J.; Lal, S. QSAR models for nitrogen containing monophosphonate and bisphosphonate derivatives as human farnesyl pyrophosphate synthase inhibitors based on Monte Carlo method (2019), Drug Res., 69, 159-167 .
[Liu 2020] Liu, Q.; Miao, Y.; Wang, X.; Lv, G.; Peng, Y.; Li, K.; Li, M.; Qiu, L.; Lin, J. Structure-based virtual screening and biological evaluation of novel non-bisphosphonate farnesyl pyrophosphate synthase inhibitors (2020), Eur. J. Med. Chem., 186, 111905 .
[Rodriguez 2016] Rodriguez, J.B.; Falcone, B.N.; Szajnman, S.H. Approaches for designing new potent inhibitors of farnesyl pyrophosphate synthase (2016), Expert Opin. Drug Discov., 11, 307-320 .
[Fernandez 2017] Fernandez, D.; Ramis, R.; Ortega-Castro, J.; Casasnovas, R.; Vilanova, B.; Frau, J. New insights into human farnesyl pyrophosphate synthase inhibition by second-generation bisphosphonate drugs (2017), J. Comput. Aided Mol. Des., 31, 675-688 .
[Han 2019] Han, S.; Li, X.; Xia, Y.; Yu, Z.; Cai, N.; Malwal, S.R.; Han, X.; Oldfield, E.; Zhang, Y. Farnesyl pyrophosphate synthase as a target for drug development discovery of natural-product-derived inhibitors and their activity in pancreatic cancer cells (2019), J. Med. Chem., 62, 10867-10896 .
[Feng 2019] Feng, Y.; Park, J.; Li, S.G.; Boutin, R.; Viereck, P.; Schilling, M.A.; Berghuis, A.M.; Tsantrizos, Y.S. Chirality-driven mode of binding of alpha-aminophosphonic acid-based allosteric inhibitors of the human farnesyl pyrophosphate synthase (hFPPS) (2019), J. Med. Chem., 62, 9691-9702 .
[Park 2017a] Park, J.; Zielinski, M.; Magder, A.; Tsantrizos, Y.S.; Berghuis, A.M. Human farnesyl pyrophosphate synthase is allosterically inhibited by its own product (2017), Nat. Commun., 8, 14132 .
[Park 2017b] Park, J.; Rodionov, D.; De Schutter, J.W.; Lin, Y.S.; Tsantrizos, Y.S.; Berghuis, A.M. Crystallographic and thermodynamic characterization of phenylaminopyridine bisphosphonates binding to human farnesyl pyrophosphate synthase (2017), PLoS ONE, 12, e0186447 .
[Opassi 2020] Opassi, G.; Nordstroem, H.; Lundin, A.; Napolitano, V.; Magari, F.; Dzus, T.; Klebe, G.; Danielson, U.H. Establishing Trypanosoma cruzi farnesyl pyrophosphate synthase as a viable target for biosensor driven fragment-based lead discovery (2020), Protein Sci., 29, 991-1003 .